Regulon: L20_leader regulon
Species: Thermosipho melanesiensis BI429
Database: RegPrecise 3
Biological process: Ribosome biogenesis
Regulator family: RF00558
Regulog: L20_leader - Thermotogales
Regulator type: RNA regulatory element
Size: 3 genes in 1 operons
Method: comparative genomics reconstruction; positions are relative to the first gene's start codon

Regulated operons:
Operon infC-rpmI-rplT
  Element: TTTTGAAGAGGAAGC... at -225 (score 38.4)
  infC (Tmel_0923): Translation initiation factor 3
  rpmI (Tmel_0924): LSU ribosomal protein L35p
  rplT (Tmel_0925): LSU ribosomal protein L20p
